Organism: Methanosarcina barkeri (strain Fusaro / DSM 804)

Sub-pathway: L-valine from pyruvate
Step 2 of 4: Ketol-acid reductoisomerase (NADP(+)), gene ilvC (Mbar_A0220), UniProt Q46FY8, EC 1.1.1.86
  (2R)-2,3-dihydroxy-3-methylbutanoate + NADP(+) = (2S)-2-acetolactate + NADPH + H(+) [RHEA:22068]
  (2R,3R)-2,3-dihydroxy-3-methylpentanoate + NADP(+) = (S)-2-ethyl-2-hydroxy-3-oxobutanoate + NADPH + H(+) [RHEA:13493]
  Cofactors: Mg(2+)
  Evidence for the pathway: by sequence model
Step 3 of 4: Dihydroxy-acid dehydratase, gene ilvD (Mbar_A2069), UniProt Q46AU2, EC 4.2.1.9
  (2R)-2,3-dihydroxy-3-methylbutanoate => 3-methyl-2-oxobutanoate + H2O [RHEA:24809]
  (2R,3R)-2,3-dihydroxy-3-methylpentanoate => (S)-3-methyl-2-oxopentanoate + H2O [RHEA:27694]
  Cofactors: [2Fe-2S] cluster, Mg(2+)
  Evidence for the pathway: by sequence model

Pathway: L-valine biosynthesis (amino-acid biosynthesis) in Methanosarcina barkeri (strain Fusaro / DSM 804).
